acetate--[acyl-carrier protein] ligase
Rhea reaction RHEA:31339

Enzyme classification: EC 6.2.1.35, acetate--[acyl-carrier protein] ligase
Equation: holo-[ACP] + acetate + ATP = acetyl-[ACP] + AMP + diphosphate
Left side:
- holo-[ACP]: GENERIC:9685; reactive part O-(pantetheine-4'-phosphoryl)-L-serine residue (CHEBI:64479)
- acetate: CHEBI:30089; formula C2H3O2, charge -1; SMILES CC(=O)[O-]
- ATP [ATP(4−)]: CHEBI:30616; formula C10H12N5O13P3, charge -4; SMILES Nc1ncnc2c1ncn2[C@@H]1O[C@H](COP(=O)([O-])OP(=O)([O-])OP(=O)([O-])[O-])[C@@H](O)[C@H]1O
Right side:
- acetyl-[ACP]: GENERIC:9621; reactive part O-(S-acetylpantetheine-4'-phosphoryl)-L-serine residue (CHEBI:78446)
- AMP [adenosine 5'-monophosphate(2−)]: CHEBI:456215; formula C10H12N5O7P, charge -2; SMILES Nc1ncnc2c1ncn2[C@@H]1O[C@H](COP(=O)([O-])[O-])[C@@H](O)[C@H]1O
- diphosphate [diphosphate(3−)]: CHEBI:33019; formula HO7P2, charge -3; SMILES O=P([O-])([O-])OP(=O)([O-])O
Reaction SMILES (left to right): *N[C@@H](COP(=O)([O-])OCC(C)(C)[C@@H](O)C(=O)NCCC(=O)NCCS)C(*)=O.CC(=O)[O-].NC1=NC=NC2=C1N=CN2[C@@H]1O[C@H](COP(=O)([O-])OP(=O)([O-])OP(=O)([O-])[O-])[C@@H](O)[C@H]1O>>*N[C@@H](COP(=O)([O-])OCC(C)(C)[C@@H](O)C(=O)NCCC(=O)NCCSC(C)=O)C(*)=O.NC1=NC=NC2=C1N=CN2[C@@H]1O[C@H](COP(=O)([O-])[O-])[C@@H](O)[C@H]1O.O=P([O-])([O-])OP(=O)([O-])O
Status: approved, chemically balanced.
Cross-references: MetaCyc RXN-9776; KEGG R09475

Enzymes curated in Swiss-Prot (1 proteins, 1 organisms):
- Malonomonas rubra: madH, ACP-SH:acetate ligase (O06928; experimental; PMID:8664258)

Literature: PMID:11902724, PMID:1628643, PMID:8664258, PMID:9128730
